One lipid class (a kind of Ganglioside), from SwissLipids.
SMILES: C([C@@H]([C@@H](*)O)NC(*)=O)O[C@H]1[C@@H]([C@H]([C@@H]([C@H](O1)CO)O[C@H]2[C@@H]([C@H]([C@H]([C@H](O2)CO)O[C@H]3[C@@H]([C@H]([C@H]([C@H](O3)CO)O)O[C@H]4[C@@H]([C@H]([C@H]([C@H](O4)CO)O)O[C@H]5[C@@H]([C@H]([C@@H]([C@H](O5)CO)O[C@H]6[C@@H]([C@H]([C@H]([C@H](O6)CO)O)O[C@@]7(C[C@@H]([C@H]([C@@](O7)([C@@H]([C@@H](CO)O)O)[H])NC(CO)=O)O)C([O-])=O)O)O)NC(C)=O)O)NC(C)=O)O[C@@]8(C[C@@H]([C@H]([C@@](O8)([C@@H]([C@@H](CO)O)O)[H])NC(CO)=O)O)C([O-])=O)O)O)O

Together, these records describe alpha-N-glycoloylneuraminosyl-(2->3)-beta-D-galactosyl-(1->4)-N-acetyl-beta-D-glucosaminyl-(1->3)-beta-D-galactosyl-(1->3)-N-acetyl-beta-D-galactosaminyl-(1->4)-[alpha-N-glycoloylneuraminosyl-(2->3)]-beta-D-galactosyl-(1->4)-beta-D-glucosyl-(11')-ceramide(2-).